Nicotinate and Nicotinamide in Pseudomonas putida
Subsystem of Taffi2014 - Extension of metabolic reconstruction of Pseudomonas putida KT2440 with aerobic pathway of PCBs degradation (BioModels MODEL1407250000), a genome-scale metabolic model of Pseudomonas putida. It holds 8 reactions and 8 genes.

- L-Aspartate + O2 -> Hydrogen peroxide + H+ + Iminoaspartate in the cytoplasm. L-aspartate oxidase (EC 1.4.3.16), encoded by PP_1426. PMID 7737518.
- Dihydroxyacetone phosphate + Iminoaspartate -> 2 H2O + Phosphate + Quinolinate in the cytoplasm. quinolinate synthase (EC 2.5.1.72), encoded by PP_1231. PMID 16049659.
- 2 H+ + 5-Phospho-alpha-D-ribose 1-diphosphate + Quinolinate -> CO2 + Nicotinate D-ribonucleotide + Diphosphate in the cytoplasm. nicotinate-nucleotide diphosphorylase (carboxylating) (EC 2.4.2.19), encoded by PP_0787. PMID 12534463.
- ATP + H+ + Nicotinate D-ribonucleotide <-> Deamino-NAD+ + Diphosphate in the cytoplasm. nicotinate-nucleotide adenylyltransferase (EC 2.7.7.18), encoded by PP_4810. PMID 12534463.
- ATP + Deamino-NAD+ + L-Glutamine + H2O -> AMP + L-Glutamate + H+ + NAD+ + Diphosphate in the cytoplasm. NAD synthase (glutamine-hydrolysing) (EC 6.3.5.1), encoded by PP_4869. PMID 12777395.
- ATP + NAD+ -> ADP + H+ + NADP+ in the cytoplasm. NAD kinase (EC 2.7.1.23), encoded by PP_2012. PMID 12534463.
- ATP + H2O + Nicotinate + 5-Phospho-alpha-D-ribose 1-diphosphate -> ADP + Nicotinate D-ribonucleotide + Phosphate + Diphosphate in the cytoplasm. nicotinic acid mononucleotide pyrophosphorylase (EC 2.4.2.11), encoded by PP_4868. PMID 12534463.
- NAD+ + NADPH <-> NADH + NADP+ in the cytoplasm. NAD(P) transhydrogenase (B-specific) (EC 1.6.1.1), encoded by PP_2151. PMID 12534463.